Pathway: polypeptide chain elongation
Organism: Corynebacterium diphtheriae (strain ATCC 700971 / NCTC 13129 / Biotype gravis)

Class: Protein biosynthesis

Member: Elongation factor P, gene efp (DIP1340), UniProt Q6NH07
  Location: Cytoplasm
  Function: Involved in peptide bond synthesis. Stimulates efficient translation and peptide-bond synthesis on native or reconstituted 70S ribosomes in vitro. Probably functions indirectly by altering the affinity of the ribosome for aminoacyl-tRNA, thus increasing their reactivity as acceptors for peptidyl transferase.
  Evidence for the pathway: by sequence model
